Lipoprotein biosynthesis (diacylglyceryl transfer) in Corynebacterium glutamicum (strain R)

Class: Protein modification

Member: Phosphatidylglycerol--prolipoprotein diacylglyceryl transferase, gene lgt (cgR_1974), UniProt A4QFF5, EC 2.5.1.145
  L-cysteinyl-[prolipoprotein] + a 1,2-diacyl-sn-glycero-3-phospho-(1'-sn-glycerol) = an S-1,2-diacyl-sn-glyceryl-L-cysteinyl-[prolipoprotein] + sn-glycerol 1-phosphate + H(+) [RHEA:56712]
  Location: Cell membrane; Multi-pass membrane protein
  Evidence for the pathway: by sequence model
